Or6k8 (MGI:MGI:3030255)
Organism: Mus musculus
Type: Gene Ontology causal activity model

Annotated activities:
- Or6k8 acts causally upstream of or within G protein-coupled receptor signaling pathway [PMID 14611657]
- Or6k8 acts causally upstream of or within sensory perception of smell [PMID 14611657]
- Or6k8 has olfactory receptor activity [PMID 14611657]
Other statements:
- Or6k8 (located in membrane) [PMID 14611657]